Signed pathway graph from BioCarta. Organism: Homo sapiens.

ATP activates or gives rise to (+) AMP; acyl-coa; PPi; cAMP
CoA activates or gives rise to (+) AMP; acyl-coa; PPi
fatty acid activates or gives rise to (+) fatty acid; AMP; acyl-coa; PPi
AMP activates or gives rise to (+) AMPK
AMPK activates or gives rise to (+) WBSCR14
GTP/G-alpha-S is a complex of Ligand, GPCR/g-alpha-s/g-beta/g-gamma/GDP
GTP/G-alpha-S activates or gives rise to (+) ADCY1
ADCY1 activates or gives rise to (+) cAMP
cAMP activates or gives rise to (+) PKA
PKA activates or gives rise to (+) PKA; WBSCR14
Ligand/GPCR/g-beta/g-gamma is a complex of Ligand, GPCR/g-alpha-s/g-beta/g-gamma/GDP
ACoAS activates or gives rise to (+) PPi
glucose activates or gives rise to (+) xylulose-5-phosphate; glucose
xylulose-5-phosphate activates or gives rise to (+) PPP2R5D
PPP2R5D activates or gives rise to (+) WBSCR14
WBSCR14 activates or gives rise to (+) WBSCR14
WBSCR14 activates transcription of (+) PKLR

Genes (4): ADCY1, MLXIPL, PKLR, PPP2R5D

Pathway: chrebp regulation by carbohydrates and camp